A drug

Properties
* Formula: C38H46N5O7S2. Na
* Exact mass: 771.2736
* Mol weight: 771.92

Efficacy
* Antiviral, Protease inhibitor

Diseases
* Chronic hepatitis C virus infection

Targets
* HCV NS3/4A protease

Pathways of the targets
* Viral genome structure (ko03230)
* Viral replication (ko03240)
* Hepatitis C (ko05160)

Metabolism
* Enzyme: CYP3A
* Transporter: ABCB1, SLCO1B1

Interactions
* CYP inhibition: CYP3A
* Transporter inhibition: ABCB1, SLCO1B1, ABCG2

Class
* Antiviral
* DG03198  Anti-HCV agent
* DG02001  HCV NS3/4A protease inhibitor
* Metabolizing enzyme substrate
* DG01633  CYP3A/CYP3A4 substrate
* Metabolizing enzyme inhibitor
* DG02852  CYP3A/CYP3A4 inhibitor
* Transporter substrate
* DG01665  ABCB1 substrate
* DG02856  SLCO1B1 substrate
* Transporter inhibitor
* DG01622  ABCB1 inhibitor
* DG02862  ABCG2 inhibitor
* DG02865  SLCO1B1 inhibitor

Name of this drug: Simeprevir sodium (JAN)
KEGG drug D10469
Also called: Olysio (TN); Sovriad (TN)

Classification
* Anatomical Therapeutic Chemical (ATC) classification > J ANTIINFECTIVES FOR SYSTEMIC USE > J05 ANTIVIRALS FOR SYSTEMIC USE > J05A DIRECT ACTING ANTIVIRALS > J05AP Antivirals for treatment of HCV infections > J05AP05 Simeprevir
* Drug groups > Antiviral > DG03198  Anti-HCV agent > DG02001  HCV NS3/4A protease inhibitor > DG01246  Simeprevir
* Drug groups > Metabolizing enzyme substrate > DG01633  CYP3A/CYP3A4 substrate > DG01246  Simeprevir
* Drug groups > Metabolizing enzyme inhibitor > DG02852  CYP3A/CYP3A4 inhibitor > DG01246  Simeprevir
* Drug groups > Transporter substrate > DG01665  ABCB1 substrate > DG01246  Simeprevir
* Drug groups > Transporter substrate > DG02856  SLCO1B1 substrate > DG01246  Simeprevir
* Drug groups > Transporter inhibitor > DG01622  ABCB1 inhibitor > DG01246  Simeprevir
* Drug groups > Transporter inhibitor > DG02862  ABCG2 inhibitor > DG01246  Simeprevir
* Drug groups > Transporter inhibitor > DG02865  SLCO1B1 inhibitor > DG01246  Simeprevir
* Antimicrobials > Antivirals > Polyprotein cleavage inhibitor > HCV NS3/4A inhibitor
* New drug approvals in the USA [br08319.html] > New molecular entities and new therapeutic biological products
* New drug approvals in Europe [br08329.html] > European public assessment reports (EPAR) authorised medicine
* New drug approvals in Japan [br08318.html] > Drugs with new active ingredients
* New drug approvals in the USA, Europe and Japan [br08328.html] > Approval dates by FDA, EMA and PMDA
* Drug metabolizing enzymes and transporters [br08309.html] > Drug metabolizing enzymes
* Drug metabolizing enzymes and transporters [br08309.html] > Drug transporters

Comment
* Macrocyclic antivirus
* Direct-acting antiviral (DAA)
* Treatment of hepatitis C
* ATC code: J05AP05
* Chemical structure group: DG01246

Cross-references
* CAS: 1241946-89-3
* PubChem: 172232562
